Organism: Homo sapiens
Source: Almen2009, functional category of intercellular communication

Members (200):
AQP1, AQP10, AQP11, AQP12A, AQP12B, AQP2, AQP3, AQP4, AQP5, AQP7, AQP9, CACNA1C, CACNA1D, CACNA1E, CACNA1F, CACNA1G, CACNA1H, CACNA1S, CATSPER1, CATSPER3, CATSPER4, CHRNA1, CHRNA10, CHRNA2, CHRNA3, CHRNA4, CHRNA5, CHRNA6, CHRNA9, CHRNB1, CHRNB2, CHRNB3, CHRNB4, CHRND, CHRNE, CHRNG, CLCN1, CLCN2, CLCN5, CLCNKA, CLCNKB, CNGA1, CNGA2, CNGA4, CNGB1, CNGB3, GABRA1, GABRA2, GABRA3, GABRA4
GABRA5, GABRA6, GABRB1, GABRB2, GABRD, GABRE, GABRG2, GABRG3, GABRP, GABRQ, GABRR1, GABRR2, GLRA1, GLRA2, GLRA3, GLRB, GRIA1, GRIA2, GRIA3, GRIA4, GRID1, GRID2, GRIK2, GRIK3, GRIK4, GRIK5, GRIN1, GRIN2A, GRIN2B, GRIN2D, GRIN3B, HCN1, HCN2, HCN3, HCN4, HTR3A, HTR3B, HTR3C, HTR3D, ITPR1, ITPR2, KCNA10, KCNA2, KCNA3, KCNA4, KCNA5, KCNA6, KCNA7, KCNB1, KCNB2
KCNC2, KCNC3, KCNC4, KCND1, KCND3, KCNF1, KCNG1, KCNG3, KCNG4, KCNH1, KCNH2, KCNH3, KCNH4, KCNH5, KCNH6, KCNH7, KCNH8, KCNJ1, KCNJ10, KCNJ11, KCNJ12, KCNJ13, KCNJ14, KCNJ15, KCNJ2, KCNJ3, KCNJ4, KCNJ5, KCNJ6, KCNJ8, KCNJ9, KCNK1, KCNK10, KCNK12, KCNK13, KCNK15, KCNK16, KCNK18, KCNK2, KCNK3, KCNK4, KCNK5, KCNK6, KCNK7, KCNK9, KCNMA1, KCNN1, KCNN3, KCNN4, KCNQ1
KCNQ3, KCNQ4, KCNS1, KCNS2, KCNS3, KCNT2, KCNU1, KCNV1, KCNV2, MCOLN1, MCOLN2, MCOLN3, MIP, P2RX1, P2RX2, P2RX3, P2RX4, P2RX5, P2RX7, PKD2, PKD2L1, PKD2L2, SCN11A, SCN1A, SCN2A, SCN3A, SCN4A, SCN5A, SCN7A, SCN8A, TPCN1, TRPA1, TRPC1, TRPC4, TRPC5, TRPC6, TRPC7, TRPM3, TRPM5, TRPM7, TRPM8, TRPV2, TRPV3, TRPV4, TRPV5, TRPV6, TTYH1, TTYH2, TTYH3, ZACN

Category: ion channel